Olfr480 (MGI:MGI:3030314)
Organism: Mus musculus
Type: Gene Ontology causal activity model

Annotated activities:
- Or5p57 acts causally upstream of or within sensory perception of smell [sequence alignment: PMID 14611657]
- Or5p57 acts causally upstream of or within G protein-coupled receptor signaling pathway [sequence alignment: PMID 14611657]
- Or5p57 has olfactory receptor activity [sequence alignment: PMID 14611657]
Other statements:
- Or5p57 (located in membrane) [sequence alignment: PMID 14611657]